Organism: Homo sapiens

Regulation collected from pathway and interaction resources:
- Binding partners, no direction known: KCTD17 [HPRD, SPIKE; PMID 16189514]; ZNF330 [HINT, HuRI, IntAct; PMID 33961781, 28514442, 32296183]

Intercellular roles and location: intracellular

Target: RWDD4
Identifier: Q6NW29
Protein name: RWD domain-containing protein 4